# F-type H+-transporting ATPase subunit f
KEGG ortholog K02130
Symbol: ATPeF0F, ATP5J2

Pathways
* Oxidative phosphorylation (map00190)
* Metabolic pathways (map01100)
* Thermogenesis (map04714)

Modules
* F-type ATPase, eukaryotes (M00158)

Genes in model organisms
* Homo sapiens (human): 124901481, ATP5MF
* Mus musculus (house mouse): Atp5mf
* Drosophila melanogaster (fruit fly): ATPsynF
* Caenorhabditis elegans (nematode): R53.4
* Rattus norvegicus (rat): 689271, Atp5mf
* Danio rerio (zebrafish): atp5mf

Cross-references
* TC: 3.A.2.1

References
* Collinson IR et al. Fo membrane domain of ATP synthase from bovine heart mitochondria: purification, subunit composition, and reconstitution with F1-ATPase. Biochemistry 33:7971-8 (1994) PMID:8011660
